Ro60 (MGI:MGI:106652)
GO-CAM causal activity model. Organism: Mus musculus.

Annotated activities:
- Ro60 has RNA binding [direct assay: PMID 14680639]
- Ro60 has U2 snRNA binding [direct assay: PMID 14680639]
- Ro60 has misfolded RNA binding [sequence orthology: PMID 14680639]
- Ro60 acts causally upstream of or within immune system development [mutant phenotype: PMID 12788971]
- Ro60 acts causally upstream of or within cilium assembly (occurs in kidney medulla collecting duct epithelial cell) [mutant phenotype: PMID 21289087]
- Ro60 acts causally upstream of or within response to UV [mutant phenotype: PMID 12788971]
- Ro60 acts causally upstream of or within smoothened signaling pathway (occurs in osteoblast) [mutant phenotype: PMID 21289087]
Other statements:
- Ro60 (located in cytoplasm (part of embryonic stem cell)) [direct assay: PMID 14680639]
- Ro60 (located in nucleus (part of embryonic stem cell)) [direct assay: PMID 14680639]
- Ro60 (part of ribonucleoprotein complex) [direct assay: PMID 14680639]